Reaction: DSBC-MONOMER (MNXM511624) + DSBDOXI-MONOMER (MNXM511627) = DSBCOX-MONOMER (MNXM511625) + DSBD-MONOMER (MNXM511626)
Not balanced or not checked.
Compounds:
- DSBC-MONOMER (MNXM511624; seedM:cpd29204)
- DSBDOXI-MONOMER (MNXM511627; seedM:cpd29207)
- DSBCOX-MONOMER (MNXM511625; seedM:cpd29205)
- DSBD-MONOMER (MNXM511626; seedM:cpd29206)

The same reaction in each source database:
- ModelSEED: DSBCOX-MONOMER + DSBD-MONOMER = DSBC-MONOMER + DSBDOXI-MONOMER

Names: DSBDC-RXN.p

Source identifiers: ModelSEED rxn27838
MetaNetX MNXR178143
